Possible Homo sapiens genes, matched automatically to the figure's text: NGF, BDNF, MPI, EGFR, EGF, MOS, JUN, TNF, TRAF2, FAS, MAX, CD14, ECSIT, NLK
Possible Mus musculus genes, matched automatically to the figure's text: Ngf, Bdnf, Mpi, Egfr, Egf, Mos, ci, tp, Jun, Cyl, Tnf, Traf2, Fasl, Fas, Max, Cd14, Ecsit, Nlk

Caption: Red marks indicate the genes with differential phosphorylation profiles.
Paper: Characterization of the Phosphoproteome in SLE Patients. Xinzhou Zhang, et al. PLoS One. 2012;7(12):e53129. PMC3532163, F4
Pathway figure: Characterization of the Phosphoproteome in SLE Patients
